TPP regulon
Pelodictyon luteolum DSM 273, RegPrecise 3

Biological process: Thiamine biosynthesis
Effector: Thiamine pyrophosphate
Regulator family: RF00059
Regulog: TPP - Chlorobiales
Regulator type: RNA regulatory element
Size: 1 genes in 1 operons
Method: comparative genomics reconstruction; positions are relative to the first gene's start codon

Regulated operons:
- thiC. Element: ACTCATCTTGGGGGT... at -170 (score 63.7). Genes: thiC (Plut_1463): Thiamin biosynthesis protein ThiC.
